CTP biosynthesis via salvage pathway in Listeria monocytogenes serotype 4a (strain HCC23)

Class: Pyrimidine metabolism

Sub-pathway: CTP from cytidine
Step 1 of 3: Uridine kinase, gene udk (LMHCC_1073), UniProt B8DE13, EC 2.7.1.48
  uridine + ATP = UMP + ADP + H(+) [RHEA:16825]
  cytidine + ATP = CMP + ADP + H(+) [RHEA:24674]
  Location: Cytoplasm
  Evidence for the pathway: by sequence model
